Organism: Drosophila persimilis (Fruit fly)

Sub-pathway: L-kynurenine from L-tryptophan
Step 1 of 2: Tryptophan 2,3-dioxygenase, gene v, UniProt B4H4U3, EC 1.13.11.11
  L-tryptophan + O2 = N-formyl-L-kynurenine [RHEA:24536]
  Cofactors: heme
  Evidence for the pathway: by sequence model

Pathway: L-tryptophan degradation via kynurenine pathway (amino-acid degradation) in Drosophila persimilis (Fruit fly).
